thiosulfate disproportionation IV (rhodanese)
Source: HumanCyc, through Pathway Commons. Organism: Homo sapiens.
Genes (1): TST
Small molecules (4): hydrogen cyanide; hydroxidodioxidosulfidosulfate(1-); sulfite; thiocyanate
These relations were computed from reaction records, so a cited paper may support only one of the underlying steps.

Relations between its molecules:
hydrogen cyanide is consumed under control of TST [PMID 1953758, 3526995, 9070219, 18872649, 19625201, 21285466 and 1 more].
hydroxidodioxidosulfidosulfate(1-) is consumed under control of TST.
hydrogen cyanide is used to produce sulfite [PMID 3526995, 9070219, 18872649, 19625201, 21285466, 26140275]; thiocyanate [PMID 1953758, 3526995, 4828222, 9070219, 10506943, 12871026 and 8 more].
hydroxidodioxidosulfidosulfate(1-) is used to produce sulfite, thiocyanate.
TST controls production of sulfite [PMID 3526995, 9070219, 18872649, 19625201, 21285466, 26140275]; thiocyanate [PMID 1953758, 3526995, 9070219, 18872649, 19625201, 21285466 and 1 more].
hydrogen cyanide reacts with hydroxidodioxidosulfidosulfate(1-).